Pathway figure: Is nuclear sirtuin SIRT6 a master regulator of immune function?
Paper: Is nuclear sirtuin SIRT6 a master regulator of immune function?. Vinodkumar B. Pillai, et al. Am J Physiol Endocrinol Metab. 2021 Mar 1;320(3):E399-E414. PMC7988780, F3
Possible Homo sapiens genes, matched automatically to the figure's text: SLC1A5, GLS, MYC, SIRT6

Caption: Important aspects of the Warburg effect: glycolysis, lactate fermentation, TCA cycle, pentose pyruvate pathway (PPP), and glutamine metabolism provide energy and substrates needed for cell proliferation and immune functions. Key metabolic pathways are colored red, and metabolites shown in green boxes. SIRT6 suppresses the activation of HIF-1α, PI3/Akt, NF-κB, and Myc signaling pathways involved in the metabolic shift from oxidative metabolism to glycolysis (inset). These signaling pathways target several enzymes involved in multiple metabolic pathways. HIF-1α activation induces the expression and translocation of the glucose transporter GLUT1 to the plasma membrane. Also, HIF-1α can increase the expression of lactate dehydrogenase, thus increasing the conversion of pyruvate to lactate. HIF-1α upregulates the expression of pyruvate dehydrogenase kinase (PDK), the upstream kinase of pyruvate dehydrogenase (PDH). PDK phosphorylates and inhibits PDH activity and represents another mechanism by which HIF-1α puts a brake on the TCA cycle. Similarly, Akt activation also activates several steps in the glycolysis pathway, including the expression and membrane translocation of the glucose transporter GLUT1. Akt also phosphorylates and activates phosphofructokinase-2 (PFK-2), generating fructose-2,6-bisphosphate (Fru-2,6-P2), which is an allosteric activator of the rate-limiting enzyme phosphofructokinase-1 (PFK-1), hence progressing glycolysis. NF-kB also contributes to the Warburg effect by promoting the Akt-induced translocation of GLUT1 to the plasma membrane. Myc plays a central role in the activation of glutaminolysis. Myc activates glutaminase, which converts glutamine to glutamate. Glutamate is then transaminated into α-ketoglutarate, which contributes to citrate and malate synthesis. Citrate and malate can be exported out of mitochondria to generate acetyl-CoA and pyruvate, respectively, along with NADPH. Further, Myc also upregulates the expression of glutamine transporters needed to import glutamine into the cell. Together, these metabolic pathways allow the cell to generate sufficient raw materials for the synthesis of lipids, amino acids, and nucleotides needed for the growth and proliferation of immune cells. PDH, pyruvate dehydrogenase; PDK, pyruvate dehydrogenase kinase; PFK-2, phosphofructokinase-2; PPP, pentose pyruvate pathway.
